Organism: Bos taurus
Type: enzyme
General function: Involved in extracellular ligand-gated ion channel acti

Associated metabolites:
Gamma-Aminobutyric acid; trans-Aconitic acid

Protein: Gamma-aminobutyric acid (GABA) A receptor, beta 3 (gene GABRB3, UniProt A1L501, BMDBP01671)